MEP1B (meprin A, beta)
Signalling relations curated in SPIKE. Organism: Homo sapiens.

Interacts with: ALK (Y2H) [PMID 17145710]